ROOT_ELONGATION_ZONE
Arabidopsis thaliana, PlantGSEA

PO:0025181 root elongation zone

Authors: TAIR workers
Collection: PO

Genes (37):
- KNAT5 (homeobox protein knotted-1-like 5)
- KOB1 (elongation defective 1 protein / ELD1 protein)
- WRKY27 (WRKY DNA-binding protein 27)
- TIP4;1 (tonoplast intrinsic protein 4;1)
- COB (COBRA-like extracellular glycosyl-phosphatidyl inositol-anchored protein family)
- RHD2 (NADPH/respiratory burst oxidase protein D)
- BOR1 (HCO3- transporter family)
- MIRO1 (MIRO-related GTP-ase 1)
- SMT3 (sterol methyltransferase 3)
- RSW10 (Ribose 5-phosphate isomerase, type A protein)
- KNAT4 (homeobox protein knotted-1-like 4)
- TT4 (Chalcone and stilbene synthase family protein)
- GRF3 (general regulatory factor 3)
- CDC48 (cell division cycle 48)
- TAG1 (membrane bound O-acyl transferase (MBOAT) family protein)
- SBT1.3 (subtilase 1.3)
- WAV2 (alpha/beta-Hydrolases superfamily protein)
- RUS1 (root UVB sensitive-like protein (Protein of unknown function, DUF647))
- PSY1 (plant peptide containing sulfated tyrosine 1)
- AGL17 (AGAMOUS-like 17)
- SMT2 (sterol methyltransferase 2)
- GAMMA-TIP (gamma tonoplast intrinsic protein)
- ARL (ARGOS-like protein)
- BOR4 (HCO3- transporter family)
- ATCSLA09 (Nucleotide-diphospho-sugar transferases superfamily protein)
- MIRO2 (MIRO-related GTP-ase 2)
- HB53 (homeobox 53)
- PSY1R (Leucine-rich receptor-like protein kinase family protein)
- TCH3 (Calcium-binding EF hand family protein)
- CPI1 (cyclopropyl isomerase)
- UGE1 (UDP-D-glucose/UDP-D-galactose 4-epimerase 1)
- NIP5;1 (NOD26-like intrinsic protein 5;1)
- LDL1 (LSD1-like 1)
- GLDP1 (glycine decarboxylase P-protein 1)
- ARK2 (armadillo repeat kinesin 2)
- RHD1 (NAD(P)-binding Rossmann-fold superfamily protein)
- GLDP2 (glycine decarboxylase P-protein 2)
